fosmidomycin (cpd26526) in ModelSEED biochemistry

formula C4H9NO5P, charge -1, mass 183.0; SMILES O=CN(O)CCCP(=O)([O-])O; InChIKey GJXWDTUCERCKIX-UHFFFAOYSA-M

Synonyms: {3-[formyl(hydroxy)amino]propyl}phosphonate

MetaCyc CPD0-441

Formed in:
- H2O [inside] + ATP [inside] + fosmidomycin [inside] => ADP [inside] + Phosphate [inside] + H+ [inside] + fosmidomycin [outside] (rxn18880, EC 3.6.3.44)
- H+ [outside] + fosmidomycin [inside] <=> H+ [inside] + fosmidomycin [outside] (rxn29098)